CTP biosynthesis via salvage pathway in Staphylococcus aureus (strain bovine RF122 / ET3-1)

Class: Pyrimidine metabolism

Sub-pathway: CTP from cytidine
Step 1 of 3: Uridine kinase, gene udk (SAB1482c), UniProt Q2YT67, EC 2.7.1.48
  uridine + ATP = UMP + ADP + H(+) [RHEA:16825]
  cytidine + ATP = CMP + ADP + H(+) [RHEA:24674]
  Location: Cytoplasm
  Evidence for the pathway: by sequence model
